Apom, apolipoprotein M (Mus musculus)

Lipid-related gene in the LIPID MAPS Proteome Database (LMP000945). Gene ID 55938. UniProt Q9Z1R3.

Synonyms: 1190010O19Rik; G3a; NG20
Alternate names: apolipoprotein M; apo-M
Map Location: 17 17 B2
Function: Probably involved in lipid transport. Can bind sphingosine-1-phosphate, myristic acid, palmitic acid and stearic acid, retinol, all-trans-retinoic acid and 9-cis-retinoic acid (By similarity). {ECO:0000250}.
Similarity: Belongs to the calycin superfamily. Lipocalin family. Highly divergent. {ECO:0000305}.
Subcellular Location: Secreted {ECO:0000305}.
Tissue Specificity: Expressed by the liver; secreted in plasma.
GO function: antioxidant activity (IDA); lipid transporter activity (IEA); phospholipid binding (ISS)
GO process: cholesterol efflux (IMP); high-density lipoprotein particle assembly (IMP); high-density lipoprotein particle clearance (IMP); high-density lipoprotein particle remodeling (IMP); lipoprotein metabolic process (IMP); negative regulation of plasma lipoprotein particle oxidation (IDA); response to glucose (IEA); reverse cholesterol transport (IMP)
GO component: discoidal high-density lipoprotein particle (IDA); extracellular region (IDA); extracellular vesicular exosome (IEA); high-density lipoprotein particle (IDA); low-density lipoprotein particle (IEA); spherical high-density lipoprotein particle (IEA); very-low-density lipoprotein particle (IEA)
Domains: Apolipoprotein M; Calycin; Calycin-like